Curated chemical-gene interactions, Comparative Toxicogenomics Database
Organism: Canis lupus familiaris

Effects on cell and tissue processes:
- the compound results in increased cell death, in Liver, Hepatocytes (PMID 25660481)
- the compound affects cell growth, in Bone Marrow, Mesoderm, Enterocytes, Cells, Cultured (PMID 25976427)
- the compound affects cell growth, in Bone Marrow, Mesoderm, Stem Cells, Cells, Cultured (PMID 25976427)
- the compound results in decreased cell population proliferation, in Kidney Tubules, Proximal, Cells, Cultured (PMID 25458622)

Compound: Eugenol (MeSH D005054)
